Causal activity model. Organism: Saccharomyces cerevisiae S288C.

1. amidophosphoribosyltransferase activity, enabled by ADE4 [automatically integrated combinatorial: GO_REF:0000123]
   water + 5-O-phosphonato-alpha-D-ribofuranosyl diphosphate(5-) + L-glutamine zwitterion => diphosphoric acid + L-glutamate(1-) + 5-phospho-beta-D-ribosylaminium(1-) [GO_REF:0000123]
   occurs in: cytosol [GO_REF:0000123]
   part of: purine nucleotide biosynthetic process [GO_REF:0000123]
   provides input for step 2 (ADE57 phosphoribosylamine-glycine ligase activity) [automatically integrated combinatorial: GO_REF:0000123]

2. phosphoribosylamine-glycine ligase activity, enabled by ADE57 [automatically integrated combinatorial: GO_REF:0000123]
   ATP(4-) + glycine zwitterion + 5-phospho-beta-D-ribosylaminium(1-) => hydron + hydrogenphosphate + ADP(3-) + N(1)-(5-phospho-D-ribosyl)glycinamide(1-) [GO_REF:0000123]
   occurs in: cytosol [GO_REF:0000123]
   part of: purine nucleotide biosynthetic process [GO_REF:0000123]
   provides input for step 3 (ADE8 phosphoribosylglycinamide formyltransferase activity) [automatically integrated combinatorial: GO_REF:0000123]

3. phosphoribosylglycinamide formyltransferase activity, enabled by ADE8 [automatically integrated combinatorial: GO_REF:0000123]
   10-formyltetrahydrofolyl-(Glu)n polyanion + N(1)-(5-phospho-D-ribosyl)glycinamide(1-) => chemical entity + hydron + N(2)-formyl-N(1)-(5-phospho-D-ribosyl)glycinamide(2-) [GO_REF:0000123]
   occurs in: cytosol [GO_REF:0000123]
   part of: purine nucleotide biosynthetic process [GO_REF:0000123]
   provides input for step 4 (ADE6 phosphoribosylformylglycinamidine synthase activity) [automatically integrated combinatorial: GO_REF:0000123]

4. phosphoribosylformylglycinamidine synthase activity, enabled by ADE6 [automatically integrated combinatorial: GO_REF:0000123]
   water + ATP(4-) + L-glutamine zwitterion + N(2)-formyl-N(1)-(5-phospho-D-ribosyl)glycinamide(2-) => hydron + 2-formamido-N(1)-(5-phospho-D-ribosyl)acetamidine + L-glutamate(1-) + hydrogenphosphate + ADP(3-) [GO_REF:0000123]
   occurs in: cytosol [GO_REF:0000123]
   part of: purine nucleotide biosynthetic process [GO_REF:0000123]
   provides input for step 5 (ADE57 phosphoribosylformylglycinamidine cyclo-ligase activity) [automatically integrated combinatorial: GO_REF:0000123]

5. phosphoribosylformylglycinamidine cyclo-ligase activity, enabled by ADE57 [automatically integrated combinatorial: GO_REF:0000123]
   2-formamido-N(1)-(5-phospho-D-ribosyl)acetamidine + ATP(4-) => 5-amino-1-(5-phosphonato-beta-D-ribosyl)imidazol-3-ium + hydron + hydrogenphosphate + ADP(3-) [GO_REF:0000123]
   occurs in: cytosol [GO_REF:0000123]
   part of: purine nucleotide biosynthetic process [GO_REF:0000123]
   provides input for step 6 (ADE2 phosphoribosylaminoimidazole carboxylase activity) [automatically integrated combinatorial: GO_REF:0000123]

6. phosphoribosylaminoimidazole carboxylase activity, enabled by ADE2 [automatically integrated combinatorial: GO_REF:0000123]
   5-amino-1-(5-phosphonato-beta-D-ribosyl)imidazol-3-ium + carbon dioxide => hydron + 5-amino-1-(5-phosphonato-D-ribosyl)imidazole-4-carboxylate [GO_REF:0000123]
   occurs in: cytosol [GO_REF:0000123]
   part of: purine nucleotide biosynthetic process [GO_REF:0000123]
   provides input for step 7 (ADE1 phosphoribosylaminoimidazolesuccinocarboxamide synthase activity) [automatically integrated combinatorial: GO_REF:0000123]

7. phosphoribosylaminoimidazolesuccinocarboxamide synthase activity, enabled by ADE1 [automatically integrated combinatorial: GO_REF:0000123]
   L-aspartate(1-) + ATP(4-) + 5-amino-1-(5-phosphonato-D-ribosyl)imidazole-4-carboxylate => hydron + hydrogenphosphate + ADP(3-) + SAICAR(4-) [GO_REF:0000123]
   occurs in: cytosol [GO_REF:0000123]
   part of: purine nucleotide biosynthetic process [GO_REF:0000123]
   provides input for step 8 (ADE13 N6-(1,2-dicarboxyethyl)AMP AMP-lyase (fumarate-forming) activity) [automatically integrated combinatorial: GO_REF:0000123]

8. N6-(1,2-dicarboxyethyl)AMP AMP-lyase (fumarate-forming) activity, enabled by ADE13 [automatically integrated combinatorial: GO_REF:0000123]
   SAICAR(4-) => fumarate(2-) + 5-amino-1-(5-phospho-D-ribosyl)imidazole-4-carboxamide(2-) [GO_REF:0000123]
   occurs in: cytosol [GO_REF:0000123]
   part of: purine nucleotide biosynthetic process [GO_REF:0000123]
   provides input for step 10 (ADE16 phosphoribosylaminoimidazolecarboxamide formyltransferase activity) [automatically integrated combinatorial: GO_REF:0000123]; step 9 (ADE17 phosphoribosylaminoimidazolecarboxamide formyltransferase activity) [automatically integrated combinatorial: GO_REF:0000123]

9. phosphoribosylaminoimidazolecarboxamide formyltransferase activity, enabled by ADE17 [automatically integrated combinatorial: GO_REF:0000123]
   5-amino-1-(5-phospho-D-ribosyl)imidazole-4-carboxamide(2-) + 10-formyltetrahydrofolyl-(Glu)n polyanion => 5-formamido-1-(5-phospho-D-ribosyl)imidazole-4-carboxamide(2-) + chemical entity [GO_REF:0000123]
   occurs in: cytosol [GO_REF:0000123]
   part of: purine nucleotide biosynthetic process [GO_REF:0000123]
   provides input for step 12 (ADE16 IMP cyclohydrolase activity) [automatically integrated combinatorial: GO_REF:0000123]; step 11 (ADE17 IMP cyclohydrolase activity) [automatically integrated combinatorial: GO_REF:0000123]

10. phosphoribosylaminoimidazolecarboxamide formyltransferase activity, enabled by ADE16 [automatically integrated combinatorial: GO_REF:0000123]
   10-formyltetrahydrofolyl-(Glu)n polyanion + 5-amino-1-(5-phospho-D-ribosyl)imidazole-4-carboxamide(2-) => chemical entity + 5-formamido-1-(5-phospho-D-ribosyl)imidazole-4-carboxamide(2-) [GO_REF:0000123]
   occurs in: cytosol [GO_REF:0000123]
   part of: purine nucleotide biosynthetic process [GO_REF:0000123]
   provides input for step 12 (ADE16 IMP cyclohydrolase activity) [automatically integrated combinatorial: GO_REF:0000123]; step 11 (ADE17 IMP cyclohydrolase activity) [automatically integrated combinatorial: GO_REF:0000123]

11. IMP cyclohydrolase activity, enabled by ADE17 [automatically integrated combinatorial: GO_REF:0000123]
   5-formamido-1-(5-phospho-D-ribosyl)imidazole-4-carboxamide(2-) => IMP(2-) + water [GO_REF:0000123]
   occurs in: cytosol [GO_REF:0000123]
   part of: purine nucleotide biosynthetic process [GO_REF:0000123]
   provides input for step 23 (ADE12 adenylosuccinate synthase activity) [automatically integrated combinatorial: GO_REF:0000123]; step 15 (IMD2 IMP dehydrogenase activity) [automatically integrated combinatorial: GO_REF:0000123]; step 14 (IMD3 IMP dehydrogenase activity) [automatically integrated combinatorial: GO_REF:0000123]; step 13 (IMD4 IMP dehydrogenase activity) [automatically integrated combinatorial: GO_REF:0000123]

12. IMP cyclohydrolase activity, enabled by ADE16 [automatically integrated combinatorial: GO_REF:0000123]
   5-formamido-1-(5-phospho-D-ribosyl)imidazole-4-carboxamide(2-) => water + IMP(2-) [GO_REF:0000123]
   occurs in: cytosol [GO_REF:0000123]
   part of: purine nucleotide biosynthetic process [GO_REF:0000123]
   provides input for step 23 (ADE12 adenylosuccinate synthase activity) [automatically integrated combinatorial: GO_REF:0000123]; step 15 (IMD2 IMP dehydrogenase activity) [automatically integrated combinatorial: GO_REF:0000123]; step 14 (IMD3 IMP dehydrogenase activity) [automatically integrated combinatorial: GO_REF:0000123]; step 13 (IMD4 IMP dehydrogenase activity) [automatically integrated combinatorial: GO_REF:0000123]

13. IMP dehydrogenase activity, enabled by IMD4 [automatically integrated combinatorial: GO_REF:0000123]
   IMP(2-) + water + NAD(1-) => 5'-xanthylate(2-) + hydron + NADH(2-) [GO_REF:0000123]
   occurs in: cytosol [GO_REF:0000123]
   part of: purine nucleotide biosynthetic process [GO_REF:0000123]
   provides input for step 17 (GUA1 GMP synthase (glutamine-hydrolyzing) activity) [automatically integrated combinatorial: GO_REF:0000123]; step 16 (GUA1 GMP synthase activity) [automatically integrated combinatorial: GO_REF:0000123]

14. IMP dehydrogenase activity, enabled by IMD3 [automatically integrated combinatorial: GO_REF:0000123]
   IMP(2-) + water + NAD(1-) => 5'-xanthylate(2-) + hydron + NADH(2-) [GO_REF:0000123]
   occurs in: cytosol [GO_REF:0000123]
   part of: purine nucleotide biosynthetic process [GO_REF:0000123]
   provides input for step 17 (GUA1 GMP synthase (glutamine-hydrolyzing) activity) [automatically integrated combinatorial: GO_REF:0000123]; step 16 (GUA1 GMP synthase activity) [automatically integrated combinatorial: GO_REF:0000123]

15. IMP dehydrogenase activity, enabled by IMD2 [automatically integrated combinatorial: GO_REF:0000123]
   water + NAD(1-) + IMP(2-) => hydron + 5'-xanthylate(2-) + NADH(2-) [GO_REF:0000123]
   occurs in: cytosol [GO_REF:0000123]
   part of: purine nucleotide biosynthetic process [GO_REF:0000123]
   provides input for step 17 (GUA1 GMP synthase (glutamine-hydrolyzing) activity) [automatically integrated combinatorial: GO_REF:0000123]; step 16 (GUA1 GMP synthase activity) [automatically integrated combinatorial: GO_REF:0000123]

16. GMP synthase activity, enabled by GUA1 [automatically integrated combinatorial: GO_REF:0000123]
   ammonium + ATP(4-) + 5'-xanthylate(2-) => hydron + diphosphoric acid + adenosine 5'-monophosphate(2-) + guanosine 5'-monophosphate(2-) [GO_REF:0000123]
   occurs in: cytosol [GO_REF:0000123]
   part of: purine nucleotide biosynthetic process [GO_REF:0000123]
   provides input for step 18 (GUK1 GMP kinase activity) [automatically integrated combinatorial: GO_REF:0000123]

17. GMP synthase (glutamine-hydrolyzing) activity, enabled by GUA1 [automatically integrated combinatorial: GO_REF:0000123]
   water + ATP(4-) + 5'-xanthylate(2-) + L-glutamine zwitterion => hydron + diphosphoric acid + L-glutamate(1-) + adenosine 5'-monophosphate(2-) + guanosine 5'-monophosphate(2-) [GO_REF:0000123]
   occurs in: cytosol [GO_REF:0000123]
   part of: purine nucleotide biosynthetic process [GO_REF:0000123]
   provides input for step 18 (GUK1 GMP kinase activity) [automatically integrated combinatorial: GO_REF:0000123]

18. GMP kinase activity, enabled by GUK1 [automatically integrated combinatorial: GO_REF:0000123]
   ATP(4-) + guanosine 5'-monophosphate(2-) => ADP(3-) + GDP(3-) [GO_REF:0000123]
   occurs in: cytosol [GO_REF:0000123]
   part of: purine nucleotide biosynthetic process [GO_REF:0000123]
   provides input for step 22 (YNK1 nucleoside diphosphate kinase activity) [automatically integrated combinatorial: GO_REF:0000123]; step 20 (CPX-1102 ribonucleoside-diphosphate reductase activity, thioredoxin disulfide as acceptor) [automatically integrated combinatorial: GO_REF:0000123]; step 19 (CPX-1103 ribonucleoside-diphosphate reductase activity, thioredoxin disulfide as acceptor)

19. ribonucleoside-diphosphate reductase activity, thioredoxin disulfide as acceptor, enabled by CPX-1103 [automatically integrated combinatorial: GO_REF:0000123]
   GDP(3-) + thioredoxin dithiol => dGDP(3-) + thioredoxin disulfide + water [GO_REF:0000123]
   occurs in: cytosol [GO_REF:0000123]
   part of: purine nucleotide biosynthetic process
   provides input for step 21 (YNK1 nucleoside diphosphate kinase activity)

20. ribonucleoside-diphosphate reductase activity, thioredoxin disulfide as acceptor, enabled by CPX-1102 [automatically integrated combinatorial: GO_REF:0000123]
   GDP(3-) + thioredoxin dithiol => water + dGDP(3-) + thioredoxin disulfide [GO_REF:0000123]
   occurs in: cytosol [GO_REF:0000123]
   part of: purine nucleotide biosynthetic process [GO_REF:0000123]
   provides input for step 21 (YNK1 nucleoside diphosphate kinase activity) [automatically integrated combinatorial: GO_REF:0000123]

21. nucleoside diphosphate kinase activity, enabled by YNK1 [automatically integrated combinatorial: GO_REF:0000123]
   ATP(4-) + dGDP(3-) => ADP(3-) + dGTP(4-) [GO_REF:0000123]
   occurs in: cytosol [GO_REF:0000123]
   part of: purine nucleotide biosynthetic process [GO_REF:0000123]

22. nucleoside diphosphate kinase activity, enabled by YNK1 [automatically integrated combinatorial: GO_REF:0000123]
   ATP(4-) + GDP(3-) => GTP(4-) + ADP(3-) [GO_REF:0000123]
   occurs in: cytosol [GO_REF:0000123]
   part of: purine nucleotide biosynthetic process [GO_REF:0000123]

23. adenylosuccinate synthase activity, enabled by ADE12 [automatically integrated combinatorial: GO_REF:0000123]
   L-aspartate(1-) + GTP(4-) + IMP(2-) => hydron + hydrogenphosphate + N(6)-(1,2-dicarboxylatoethyl)-AMP(4-) + GDP(3-) [GO_REF:0000123]
   occurs in: cytosol [GO_REF:0000123]
   part of: purine nucleotide biosynthetic process [GO_REF:0000123]
   provides input for step 24 (ADE13 N6-(1,2-dicarboxyethyl)AMP AMP-lyase (fumarate-forming) activity) [automatically integrated combinatorial: GO_REF:0000123]

24. N6-(1,2-dicarboxyethyl)AMP AMP-lyase (fumarate-forming) activity, enabled by ADE13 [automatically integrated combinatorial: GO_REF:0000123]
   N(6)-(1,2-dicarboxylatoethyl)-AMP(4-) => fumarate(2-) + adenosine 5'-monophosphate(2-) [GO_REF:0000123]
   occurs in: cytosol [GO_REF:0000123]
   part of: purine nucleotide biosynthetic process [GO_REF:0000123]
   provides input for step 26 (ADK1 AMP kinase activity) [automatically integrated combinatorial: GO_REF:0000123]; step 25 (ADK2 AMP kinase activity) [automatically integrated combinatorial: GO_REF:0000123]

25. AMP kinase activity, enabled by ADK2 [automatically integrated combinatorial: GO_REF:0000123]
   adenosine 5'-monophosphate(2-) + ATP(4-) => ADP(3-) [GO_REF:0000123]
   occurs in: cytosol [GO_REF:0000123]
   part of: purine nucleotide biosynthetic process [GO_REF:0000123]
   provides input for step 28 (CPX-1102 ribonucleoside-diphosphate reductase activity, thioredoxin disulfide as acceptor) [automatically integrated combinatorial: GO_REF:0000123]; step 27 (CPX-1103 ribonucleoside-diphosphate reductase activity, thioredoxin disulfide as acceptor) [automatically integrated combinatorial: GO_REF:0000123]

26. AMP kinase activity, enabled by ADK1 [automatically integrated combinatorial: GO_REF:0000123]
   ATP(4-) + adenosine 5'-monophosphate(2-) => ADP(3-) [GO_REF:0000123]
   occurs in: cytosol [GO_REF:0000123]
   part of: purine nucleotide biosynthetic process [GO_REF:0000123]
   provides input for step 28 (CPX-1102 ribonucleoside-diphosphate reductase activity, thioredoxin disulfide as acceptor) [automatically integrated combinatorial: GO_REF:0000123]; step 27 (CPX-1103 ribonucleoside-diphosphate reductase activity, thioredoxin disulfide as acceptor) [automatically integrated combinatorial: GO_REF:0000123]

27. ribonucleoside-diphosphate reductase activity, thioredoxin disulfide as acceptor, enabled by CPX-1103 [automatically integrated combinatorial: GO_REF:0000123]
   ADP(3-) + thioredoxin dithiol => dADP(3-) + thioredoxin disulfide + water [GO_REF:0000123]
   occurs in: cytosol [GO_REF:0000123]
   part of: purine nucleotide biosynthetic process [GO_REF:0000123]
   provides input for step 29 (YNK1 nucleoside diphosphate kinase activity) [automatically integrated combinatorial: GO_REF:0000123]

28. ribonucleoside-diphosphate reductase activity, thioredoxin disulfide as acceptor, enabled by CPX-1102 [automatically integrated combinatorial: GO_REF:0000123]
   ADP(3-) + thioredoxin dithiol => water + dADP(3-) + thioredoxin disulfide [GO_REF:0000123]
   occurs in: cytosol [GO_REF:0000123]
   part of: purine nucleotide biosynthetic process [GO_REF:0000123]
   provides input for step 29 (YNK1 nucleoside diphosphate kinase activity) [automatically integrated combinatorial: GO_REF:0000123]

29. nucleoside diphosphate kinase activity, enabled by YNK1 [automatically integrated combinatorial: GO_REF:0000123]
   ATP(4-) + dADP(3-) => ADP(3-) + dATP(4-) [GO_REF:0000123]
   occurs in: cytosol [GO_REF:0000123]
   part of: purine nucleotide biosynthetic process [GO_REF:0000123]

Gene products: ADE1, ADE12, ADE13, ADE16, ADE17, ADE2, ADE4, ADE57, ADE6, ADE8, ADK1, ADK2, CPX-1102, CPX-1103, GUA1, GUK1, IMD2, IMD3, IMD4, YNK1

Model: de novo biosynthesis of purine nucleotides